Type: synthetic organic

Targets:
- Retinoic acid receptor-α [RARA] (agonist, selective; human; PMID 1656191)
- Retinoic acid receptor-α [RARA] (agonist; pEC50 9.5; human; PMID 19058965)
- Retinoic acid receptor-β [RARB] (agonist; pEC50 8.1; human; PMID 19058965)
- Retinoic acid receptor-γ [RARG] (agonist; pEC50 7.9; human; PMID 19058965)

Ligand: Ro 40-6055